One subsystem of Curated model of A. baumannii ATCC 19606 (BioModels MODEL2406250005), a genome-scale metabolic model of Acinetobacter baumannii ATCC 19606 = CIP 70.34 = JCM 6841: 267 reactions and 248 genes (part 1 of 3).

reaction | equation | compartment | EC | gene rule | PMID
Indole transport via proton symport, irreversible (periplasm) | H+ [cytosol_0] + indol [cytosol_0] ⇌ H+ [periplasm_0] + indol [periplasm_0] | several | - | HMPREF0010_02882 and HMPREF0010_02881 and HMPREF0010_01972 | -
Dipeptide transport via ABC system (met-ala) | H2O [cytosol_0] + ATP [cytosol_0] + met-L-ala-L [extracellular_0] → ADP [cytosol_0] + Phosphate [cytosol_0] + H+ [cytosol_0] + met-L-ala-L [cytosol_0] | several | 3.A.1.5.- | HMPREF0010_00771 or HMPREF0010_00770 or HMPREF0010_02965 or HMPREF0010_00767 | -
Dipeptide transport via ABC system (ala-leu) | H2O [cytosol_0] + ATP [cytosol_0] + Ala-Leu [extracellular_0] → ADP [cytosol_0] + Phosphate [cytosol_0] + H+ [cytosol_0] + Ala-Leu [cytosol_0] | several | 3.6.3.23, 3.A.1.5.- | HMPREF0010_00771 or HMPREF0010_00770 or HMPREF0010_02965 or HMPREF0010_00767 | -
Gly-Cys ABC transporters | H2O [cytosol_0] + ATP [cytosol_0] + Gly-Cys [extracellular_0] → ADP [cytosol_0] + Phosphate [cytosol_0] + H+ [cytosol_0] + Gly-Cys [cytosol_0] | several | 3.A.1.5.- | HMPREF0010_00771 or HMPREF0010_00770 or HMPREF0010_02965 or HMPREF0010_00767 | -
NAD(P) transhydrogenase | NADH [cytosol_0] + NADP [cytosol_0] + 2 H+ [extracellular_0] ⇌ NAD [cytosol_0] + NADPH [cytosol_0] + 2 H+ [cytosol_0] | several | 1.6.1.1 | (HMPREF0010_01685 and (HMPREF0010_00753 or HMPREF0010_01686)) or HMPREF0010_02349 | -
L-methionine R-oxide transport via ABC system | H2O [cytosol_0] + ATP [cytosol_0] + L-methionine R-oxide [extracellular_0] → ADP [cytosol_0] + Phosphate [cytosol_0] + H+ [cytosol_0] + L-methionine R-oxide [cytosol_0] | several | - | (HMPREF0010_00153 or HMPREF0010_00893 or HMPREF0010_00892 or HMPREF0010_03008) and (HMPREF0010_00895 or HMPREF0010_00151) and Unknown6 | -
choline transport via proton symport | H+ [extracellular_0] + Choline [extracellular_0] ⇌ H+ [cytosol_0] + Choline [cytosol_0] | several | - | HMPREF0010_01347 or HMPREF0010_01464 or HMPREF0010_01463 or HMPREF0010_03536 | -
iron (III) dicitrate transport via ABC system | H2O [cytosol_0] + ATP [cytosol_0] + 2 Citrate [extracellular_0] + fe3 [extracellular_0] → ADP [cytosol_0] + Phosphate [cytosol_0] + H+ [cytosol_0] + 2 Citrate [cytosol_0] + fe3 [cytosol_0] | several | - | HMPREF0010_00547 | -
Aspartate-H+ symport | L-Aspartate [extracellular_0] + H+ [extracellular_0] ⇌ L-Aspartate [cytosol_0] + H+ [cytosol_0] | several | - | HMPREF0010_01809 | -
Aspartate transport via proton symport (2 H) | L-Aspartate [extracellular_0] + 2 H+ [extracellular_0] ⇌ L-Aspartate [cytosol_0] + 2 H+ [cytosol_0] | several | - | HMPREF0010_00148 or HMPREF0010_00051 | -
GLUt4i | L-Glutamate [extracellular_0] + Na+ [extracellular_0] ⇌ L-Glutamate [cytosol_0] + Na+ [cytosol_0] | several | - | HMPREF0010_00104 or HMPREF0010_00912 | -
GLUt2 | L-Glutamate [extracellular_0] + H+ [extracellular_0] ⇌ L-Glutamate [cytosol_0] + H+ [cytosol_0] | several | - | HMPREF0010_00912 or HMPREF0010_01809 | -
Vitamin ABC transport | H2O [cytosol_0] + ATP [cytosol_0] + Vitamin B12 [extracellular_0] → ADP [cytosol_0] + Phosphate [cytosol_0] + H+ [cytosol_0] + Vitamin B12 [cytosol_0] | several | - | Unknown7 and HMPREF0010_00546 and HMPREF0010_00545 | -
methanesulfonate transport via ABC system | H2O [cytosol_0] + ATP [cytosol_0] + methanesulfonate [extracellular_0] → ADP [cytosol_0] + Phosphate [cytosol_0] + H+ [cytosol_0] + methanesulfonate [cytosol_0] | several | - | (HMPREF0010_03359 or HMPREF0010_03358) and HMPREF0010_03361 and HMPREF0010_03362 | -
Orthophosphate-ABC transport | H2O [cytosol_0] + ATP [cytosol_0] + Phosphate [extracellular_0] ⇌ ADP [cytosol_0] + 2 Phosphate [cytosol_0] + H+ [cytosol_0] | several | 3.6.3.27, 3.A.1.7.-, 7.3.2.1 | HMPREF0010_02259 and HMPREF0010_02257 and HMPREF0010_02258 and HMPREF0010_02256 | -
betaine (glycine betaine) transport in/out via proton symport | H+ [extracellular_0] + BET [extracellular_0] ⇌ H+ [cytosol_0] + BET [cytosol_0] | several | 2.A.1.6.- | HMPREF0010_01347 | -
Gly-Try ABC transporters | H2O [cytosol_0] + ATP [cytosol_0] + Gly-Tyr [extracellular_0] → ADP [cytosol_0] + Phosphate [cytosol_0] + H+ [cytosol_0] + Gly-Tyr [cytosol_0] | several | 3.A.1.5.- | HMPREF0010_00771 or HMPREF0010_00770 or HMPREF0010_02965 or HMPREF0010_00767 | -
Sulfate-ABC transport | H2O [cytosol_0] + ATP [cytosol_0] + Sulfate [extracellular_0] → ADP [cytosol_0] + Phosphate [cytosol_0] + Sulfate [cytosol_0] + H+ [cytosol_0] | several | 3.6.3.25 | HMPREF0010_02170 and HMPREF0010_02168 and HMPREF0010_02172 and HMPREF0010_02169 | -
sulfate transport in via proton symport | Sulfate [extracellular_0] + H+ [extracellular_0] ⇌ Sulfate [cytosol_0] + H+ [cytosol_0] | several | 2.A.53.-.- | HMPREF0010_00372 | -
NADH dehydrogenase (ubiquinone-8 & 3.5 protons) | NADH [cytosol_0] + 4.5 H+ [cytosol_0] + Ubiquinone-8 [cytosol_0] ⇌ NAD [cytosol_0] + 3.5 H+ [extracellular_0] + Ubiquinol-8 [cytosol_0] | several | 1.6.5.3 | HMPREF0010_01262 and HMPREF0010_01263 and HMPREF0010_01261 and HMPREF0010_01265 and HMPREF0010_01256 and HMPREF0010_01259 and HMPREF0010_01254 and HMPREF0010_01260 and HMPREF0010_01264 and HMPREF0010_01257 and HMPREF0010_01258 and HMPREF0010_01255 and HMPREF0010_01253 and HMPREF0010_01255 | -
fumarate transport in/out via proton symport | H+ [extracellular_0] + Fumarate [extracellular_0] ⇌ H+ [cytosol_0] + Fumarate [cytosol_0] | several | 2.A.56.-.- | HMPREF0010_01469 | -
Fumarate transport via proton symport (2 H) | 2 H+ [extracellular_0] + Fumarate [extracellular_0] ⇌ 2 H+ [cytosol_0] + Fumarate [cytosol_0] | several | - | HMPREF0010_00148 or HMPREF0010_00051 | -
Galactitol transport via PEP:Pyr PTS | Phosphoenolpyruvate [cytosol_0] + Dulcose [extracellular_0] ⇌ Pyruvate [cytosol_0] + Galactitol 1-phosphate [cytosol_0] | several | - | Unknown13 and Unknown14 and HMPREF0010_00382 and Unknown15 and Unknown16 | -
salicin transport via PEP:Pyr PTS | Phosphoenolpyruvate [cytosol_0] + Salicin [extracellular_0] ⇌ Pyruvate [cytosol_0] + Salicin-6P [cytosol_0] | several | - | Unknown37 and Unknown38 and HMPREF0010_00382 and Unknown39 and Unknown40 | -
mannitol transport via PEP:Pyr PTS | Phosphoenolpyruvate [cytosol_0] + D-Mannitol [extracellular_0] ⇌ Pyruvate [cytosol_0] + D-mannitol-1-phosphate [cytosol_0] | several | - | Unknown49 and Unknown50 and HMPREF0010_00382 and Unknown51 and Unknown52 | -
D-sorbitol transport via PEP:Pyr PTS | Phosphoenolpyruvate [cytosol_0] + Sorbitol [extracellular_0] ⇌ Pyruvate [cytosol_0] + Sorbitol 6-phosphate [cytosol_0] | several | - | Unknown60 and HMPREF0010_00382 and Unknown61 and Unknown62 and Unknown63 | -
N-Acetyl-D-glucosamine transport via PEP:Pyr PTS | Phosphoenolpyruvate [cytosol_0] + N-Acetyl-D-glucosamine [extracellular_0] ⇌ Pyruvate [cytosol_0] + N-Acetyl-D-glucosamine 6-phosphate [cytosol_0] | several | - | Unknown85 and Unknown86 and HMPREF0010_00382 and Unknown87 | -
trehalose transport via PEP:Pyr PTS | Phosphoenolpyruvate [cytosol_0] + TRHL [extracellular_0] ⇌ Pyruvate [cytosol_0] + Trehalose 6-phosphate [cytosol_0] | several | - | Unknown98 and Unknown99 and HMPREF0010_00382 and Unknown100 | -
D-mannose transport via PEP:Pyr PTS | Phosphoenolpyruvate [cytosol_0] + D-Mannose [extracellular_0] ⇌ Pyruvate [cytosol_0] + D-mannose-6-phosphate [cytosol_0] | several | - | Unknown104 and Unknown105 and Unknown106 and HMPREF0010_00382 and Unknown107 | -
sucrose transport via PEP:Pyr PTS | Phosphoenolpyruvate [cytosol_0] + Sucrose [extracellular_0] ⇌ Pyruvate [cytosol_0] + 6-Phosphosucrose [cytosol_0] | several | - | Unknown108 and HMPREF0010_00382 and Unknown109 and Unknown110 | -
maltose transport via PEP:Pyr PTS | Phosphoenolpyruvate [cytosol_0] + Maltose [extracellular_0] ⇌ Pyruvate [cytosol_0] + maltose-6-phosphate [cytosol_0] | several | - | Unknown125 and HMPREF0010_00382 and Unknown126 and Unknown127 | -
arbutin transport via PEP:Pyr PTS | Phosphoenolpyruvate [cytosol_0] + Ursin [extracellular_0] ⇌ Pyruvate [cytosol_0] + Arbutin-6P [cytosol_0] | several | - | Unknown139 and Unknown140 and HMPREF0010_00382 and Unknown141 and Unknown142 | -
EX_pyr_e,  transport of pyruvate [extraorganism-cytosol](passive) | Pyruvate [extracellular_0] ⇌ Pyruvate [cytosol_0] | several | - | - | -
butanoate transport in via proton symport | H+ [extracellular_0] + Butyrate [extracellular_0] ⇌ H+ [cytosol_0] + Butyrate [cytosol_0] | several | - | HMPREF0010_00645 | -
sulfoacetate transport via ABC system | H2O [cytosol_0] + ATP [cytosol_0] + Sulfoacetate [extracellular_0] → ADP [cytosol_0] + Phosphate [cytosol_0] + H+ [cytosol_0] + Sulfoacetate [cytosol_0] | several | - | (HMPREF0010_03359 or HMPREF0010_03358) and HMPREF0010_03361 and HMPREF0010_03362 | -
EX_pro_L_e | L-Proline [extracellular_0] ⇌ L-Proline [cytosol_0] | several | - | HMPREF0010_00116 or HMPREF0010_01494 | -
Na+:proline symport | L-Proline [extracellular_0] + Na+ [extracellular_0] ⇌ L-Proline [cytosol_0] + Na+ [cytosol_0] | several | - | HMPREF0010_00829 | -
L-proline transport in via proton symport | H+ [extracellular_0] + L-Proline [extracellular_0] ⇌ H+ [cytosol_0] + L-Proline [cytosol_0] | several | - | HMPREF0010_00116 or HMPREF0010_01494 | -
D-serine transport in/out via proton symport | H+ [extracellular_0] + D-Serine [extracellular_0] ⇌ H+ [cytosol_0] + D-Serine [cytosol_0] | several | 2.A.3.1.- | HMPREF0010_02098 or HMPREF0010_033413 or HMPREF0010_033414 or HMPREF0010_02099 | -
L-Histidine-ABC transport | H2O [cytosol_0] + ATP [cytosol_0] + L-Histidine [extracellular_0] → ADP [cytosol_0] + Phosphate [cytosol_0] + H+ [cytosol_0] + L-Histidine [cytosol_0] | several | 3.6.3.21 | HMPREF0010_00028 or HMPREF0010_00030 or HMPREF0010_00031 or HMPREF0010_00029 | -
potassium transport out via proton antiport | H+ [extracellular_0] + K+ [cytosol_0] ⇌ H+ [cytosol_0] + K+ [extracellular_0] | several | 2.A.37.-.- | HMPREF0010_00412 or HMPREF0010_00413 | -
Dipeptide transport via ABC system (cgly) | H2O [cytosol_0] + ATP [cytosol_0] + Cys-Gly [extracellular_0] → ADP [cytosol_0] + Phosphate [cytosol_0] + H+ [cytosol_0] + Cys-Gly [cytosol_0] | several | 3.6.3.23, 3.A.1.5.- | HMPREF0010_00771 or HMPREF0010_00770 or HMPREF0010_02965 or HMPREF0010_00767 | -
Dipeptide transport via ABC system (ala-glu) | H2O [cytosol_0] + ATP [cytosol_0] + ala-L-glu-L [extracellular_0] → ADP [cytosol_0] + Phosphate [cytosol_0] + H+ [cytosol_0] + ala-L-glu-L [cytosol_0] | several | 3.A.1.5.- | HMPREF0010_00771 or HMPREF0010_00770 or HMPREF0010_02965 or HMPREF0010_00767 | -
transport of (r)-3-hydroxybutanoate [extraorganism-cytosol](passive) | (R)-3-Hydroxybutanoate [extracellular_0] ⇌ (R)-3-Hydroxybutanoate [cytosol_0] | several | - | HMPREF0010_00637 | -
Xanthine ion-coupled transport | H+ [extracellular_0] + XAN [extracellular_0] ⇌ H+ [cytosol_0] + XAN [cytosol_0] | several | 2.A.40.-.- | HMPREF0010_02787 | -
Dipeptide transport via ABC system (gly-asp) | H2O [cytosol_0] + ATP [cytosol_0] + gly-asp-L [extracellular_0] → ADP [cytosol_0] + Phosphate [cytosol_0] + H+ [cytosol_0] + gly-asp-L [cytosol_0] | several | 3.6.3.23 | HMPREF0010_00771 or HMPREF0010_00770 or HMPREF0010_02965 or HMPREF0010_00767 | -
hexanesulfonate transport via ABC system | H2O [cytosol_0] + ATP [cytosol_0] + hexanesulfonate [extracellular_0] → ADP [cytosol_0] + Phosphate [cytosol_0] + H+ [cytosol_0] + hexanesulfonate [cytosol_0] | several | - | (HMPREF0010_03359 or HMPREF0010_03358) and HMPREF0010_03361 and HMPREF0010_03362 | -
succinate transport via proton symport (2 H) | Succinate [extracellular_0] + 2 H+ [extracellular_0] ⇌ Succinate [cytosol_0] + 2 H+ [cytosol_0] | several | - | HMPREF0010_00148 or HMPREF0010_00051 | -
succinate transporter in/out via proton symport | Succinate [extracellular_0] + H+ [extracellular_0] ⇌ Succinate [cytosol_0] + H+ [cytosol_0] | several | 2.A.56.-.- | HMPREF0010_01469 | -
cytochrome oxidase bo3 (ubiquinol-8: 2.5 protons) | 0.5 O2 [cytosol_0] + 2.5 H+ [cytosol_0] + Ubiquinol-8 [cytosol_0] → H2O [cytosol_0] + 2.5 H+ [extracellular_0] + Ubiquinone-8 [cytosol_0] | several | - | HMPREF0010_00174 or HMPREF0010_00172 or HMPREF0010_00175 or ((HMPREF0010_00942 or HMPREF0010_00404) and (HMPREF0010_00943 or HMPREF0010_02906 or HMPREF0010_00403)) or (Unknown41 and Unknown42 and Unknown43 and Unknown44 and HMPREF0010_02907) or HMPREF0010_00173 | -
Thiosulfate-ABC transport | H2O [cytosol_0] + ATP [cytosol_0] + H2S2O3 [extracellular_0] → ADP [cytosol_0] + Phosphate [cytosol_0] + H+ [cytosol_0] + H2S2O3 [cytosol_0] | several | 3.6.3.25, 7.3.2.d | HMPREF0010_02172 or HMPREF0010_02168 | -
PHEt6 | L-Phenylalanine [extracellular_0] + H+ [extracellular_0] ⇌ L-Phenylalanine [cytosol_0] + H+ [cytosol_0] | several | 2.A.3.1.- | HMPREF0010_00369 and (HMPREF0010_02255 or HMPREF0010_03424 or HMPREF0010_02856) | -
L-phenylalanine reversible transport via proton symport (periplasm) | L-Phenylalanine [periplasm_0] + H+ [periplasm_0] ⇌ L-Phenylalanine [cytosol_0] + H+ [cytosol_0] | several | 2.A.3.1.- | HMPREF0010_00143 | -
glycine transport in/out via proton symport | Glycine [extracellular_0] + H+ [extracellular_0] ⇌ Glycine [cytosol_0] + H+ [cytosol_0] | several | 2.A.3.1.- | HMPREF0010_01347 or HMPREF0010_02098 or HMPREF0010_033413 or HMPREF0010_033414 or HMPREF0010_02099 | -
D-galactonate transport via proton symport, reversible | H+ [extracellular_0] + D-Galactonate [extracellular_0] ⇌ H+ [cytosol_0] + D-Galactonate [cytosol_0] | several | - | HMPREF0010_01486 | -
Dipeptide transport via ABC system (ala-his) | H2O [cytosol_0] + ATP [cytosol_0] + Ala-His [extracellular_0] → ADP [cytosol_0] + Phosphate [cytosol_0] + H+ [cytosol_0] + Ala-His [cytosol_0] | several | 3.6.3.23, 3.A.1.5.- | HMPREF0010_00771 or HMPREF0010_00770 or HMPREF0010_02965 or HMPREF0010_00767 | -
acetoacetate transport via proton symport | H+ [extracellular_0] + Acetoacetate [extracellular_0] ⇌ H+ [cytosol_0] + Acetoacetate [cytosol_0] | several | - | HMPREF0010_00645 | -
Gly-Leu ABC transporters | H2O [cytosol_0] + ATP [cytosol_0] + Gly-Leu [extracellular_0] → ADP [cytosol_0] + Phosphate [cytosol_0] + H+ [cytosol_0] + Gly-Leu [cytosol_0] | several | 3.A.1.5.- | HMPREF0010_00771 or HMPREF0010_00770 or HMPREF0010_02965 or HMPREF0010_00767 | -
L-Aspartate-ABC transport | H2O [cytosol_0] + ATP [cytosol_0] + L-Aspartate [extracellular_0] → ADP [cytosol_0] + Phosphate [cytosol_0] + L-Aspartate [cytosol_0] + H+ [cytosol_0] | several | 3.6.3.21 | HMPREF0010_00884 and HMPREF0010_00886 and HMPREF0010_00887 and HMPREF0010_00885 | -
Dipeptide transport via ABC system (ala-asp) | H2O [cytosol_0] + ATP [cytosol_0] + ala-L-asp-L [extracellular_0] → ADP [cytosol_0] + Phosphate [cytosol_0] + H+ [cytosol_0] + ala-L-asp-L [cytosol_0] | several | 3.6.3.23, 3.A.1.5.- | HMPREF0010_00771 or HMPREF0010_00770 or HMPREF0010_02965 or HMPREF0010_00767 | -
Glucose dehydrogenase (ubiquinone-8 as acceptor) | H2O [extracellular_0] + D-Glucose [extracellular_0] + Ubiquinone-8 [cytosol_0] → H+ [extracellular_0] + GLCN [extracellular_0] + Ubiquinol-8 [cytosol_0] | several | - | HMPREF0010_02775 | -
L-Proline-ABC transport | H2O [cytosol_0] + ATP [cytosol_0] + L-Proline [extracellular_0] → ADP [cytosol_0] + Phosphate [cytosol_0] + H+ [cytosol_0] + L-Proline [cytosol_0] | several | 3.6.3.22 | HMPREF0010_01228 | -
L-malate transport in via proton symport | H+ [extracellular_0] + L-Malate [extracellular_0] ⇌ H+ [cytosol_0] + L-Malate [cytosol_0] | several | 2.A.56.-.- | HMPREF0010_01469 | -
Malate transport via proton symport (2 H) | 2 H+ [extracellular_0] + L-Malate [extracellular_0] ⇌ 2 H+ [cytosol_0] + L-Malate [cytosol_0] | several | - | HMPREF0010_00148 or HMPREF0010_00051 | -
PIt6 | Phosphate [cytosol_0] + H+ [cytosol_0] → Phosphate [extracellular_0] + H+ [extracellular_0] | several | 2.A.20.-.- | HMPREF0010_01508 | -
Taurine-ABC transport | H2O [cytosol_0] + ATP [cytosol_0] + Taurine [extracellular_0] → ADP [cytosol_0] + Phosphate [cytosol_0] + H+ [cytosol_0] + Taurine [cytosol_0] | several | 3.6.3.36, 3.A.1.17.- | HMPREF0010_00934 or HMPREF0010_00933 or HMPREF0010_00935 or ((HMPREF0010_03359 or HMPREF0010_03358) and HMPREF0010_03361 and HMPREF0010_03362) | -
Dipeptide transport via ABC system (ala-gln) | H2O [cytosol_0] + ATP [cytosol_0] + Ala-Gln [extracellular_0] → ADP [cytosol_0] + Phosphate [cytosol_0] + H+ [cytosol_0] + Ala-Gln [cytosol_0] | several | 3.6.3.23, 3.A.1.5.- | HMPREF0010_00771 or HMPREF0010_00770 or HMPREF0010_02965 or HMPREF0010_00767 | -
L-valine transport in via proton symport | H+ [extracellular_0] + L-Valine [extracellular_0] ⇌ H+ [cytosol_0] + L-Valine [cytosol_0] | several | - | HMPREF0010_00387 | -
L-valine reversible transport via proton symport (periplasm) | H+ [periplasm_0] + L-Valine [periplasm_0] ⇌ H+ [cytosol_0] + L-Valine [cytosol_0] | several | - | HMPREF0010_00902 and HMPREF0010_00901 | -
PIt8 | Phosphate [extracellular_0] + 3 Na+ [extracellular_0] ⇌ Phosphate [cytosol_0] + 3 Na+ [cytosol_0] | several | 2.A.58.-.- | HMPREF0010_01665 | -
Ammonia transport via diffusion | NH3 [extracellular_0] ⇌ NH3 [cytosol_0] | several | - | HMPREF0010_02006 or HMPREF0010_02869 | -
Octadecanoate transport via proton symport | H+ [extracellular_0] + ocdca [extracellular_0] ⇌ H+ [cytosol_0] + ocdca [cytosol_0] | several | - | HMPREF0010_01196 | -
Betaine-ABC transport | H2O [cytosol_0] + ATP [cytosol_0] + BET [extracellular_0] → ADP [cytosol_0] + Phosphate [cytosol_0] + H+ [cytosol_0] + BET [cytosol_0] | several | 3.A.1.12.- | HMPREF0010_01228 | -
Hypoxanthine ion-coupled transport | H+ [extracellular_0] + HYXN [extracellular_0] ⇌ H+ [cytosol_0] + HYXN [cytosol_0] | several | - | HMPREF0010_03070 | -
SERt2 | L-Serine [extracellular_0] + H+ [extracellular_0] ⇌ L-Serine [cytosol_0] + H+ [cytosol_0] | several | 2.A.42.-.- | HMPREF0010_02098 or HMPREF0010_033413 or HMPREF0010_033414 or HMPREF0010_02099 | -
Potassium ABC transporter | H2O [cytosol_0] + ATP [cytosol_0] + K+ [extracellular_0] → ADP [cytosol_0] + Phosphate [cytosol_0] + H+ [cytosol_0] + K+ [cytosol_0] | several | 3.6.3.10, 3.6.3.12, 7.2.2.d | HMPREF0010_00200 or HMPREF0010_00202 or HMPREF0010_00201 | -
iron (II) transport via ABC system | H2O [cytosol_0] + ATP [cytosol_0] + Fe2+ [extracellular_0] → ADP [cytosol_0] + Phosphate [cytosol_0] + H+ [cytosol_0] + Fe2+ [cytosol_0] | several | - | HMPREF0010_01984 | -
Isethionate transport via ABC system | H2O [cytosol_0] + ATP [cytosol_0] + Isethionate [extracellular_0] → ADP [cytosol_0] + Phosphate [cytosol_0] + H+ [cytosol_0] + Isethionate [cytosol_0] | several | - | (HMPREF0010_03359 or HMPREF0010_03358) and HMPREF0010_03361 and HMPREF0010_03362 | -
2-oxoglutarate transport in via proton symport | 2-Oxoglutarate [extracellular_0] + H+ [extracellular_0] ⇌ 2-Oxoglutarate [cytosol_0] + H+ [cytosol_0] | several | 2.A.1.6.- | HMPREF0010_02061 | -
chlorideion transport out via diffusion | Cl- [extracellular_0] ⇌ Cl- [cytosol_0] | several | - | HMPREF0010_01148 | -
Sodium-alaninie symporter | L-Alanine [extracellular_0] + Na+ [extracellular_0] ⇌ L-Alanine [cytosol_0] + Na+ [cytosol_0] | several | - | HMPREF0010_02827 | -
Dipeptide transport via ABC system (gly-glu) | H2O [cytosol_0] + ATP [cytosol_0] + gly-glu-L [extracellular_0] → ADP [cytosol_0] + Phosphate [cytosol_0] + H+ [cytosol_0] + gly-glu-L [cytosol_0] | several | - | HMPREF0010_00771 or HMPREF0010_00770 or HMPREF0010_02965 or HMPREF0010_00767 | -
phosphate ABC transporter permease protein | PPi [cytosol_0] + H+ [cytosol_0] → PPi [extracellular_0] + H+ [extracellular_0] | several | - | HMPREF0010_01508 | -
Potassium uptake | K+ [extracellular_0] ⇌ K+ [cytosol_0] | several | 1.A.1.-.- | HMPREF0010_03523 or HMPREF0010_01639 | -
ethanesulfonate transport via ABC system | H2O [cytosol_0] + ATP [cytosol_0] + ethanesulfonate [extracellular_0] → ADP [cytosol_0] + Phosphate [cytosol_0] + H+ [cytosol_0] + ethanesulfonate [cytosol_0] | several | - | (HMPREF0010_03359 or HMPREF0010_03358) and HMPREF0010_03361 and HMPREF0010_03362 | -
Dipeptide transport via ABC system (gly-gln) | H2O [cytosol_0] + ATP [cytosol_0] + Gly-Gln [extracellular_0] → ADP [cytosol_0] + Phosphate [cytosol_0] + H+ [cytosol_0] + Gly-Gln [cytosol_0] | several | 3.6.3.23, 3.A.1.5.- | HMPREF0010_00771 or HMPREF0010_00770 or HMPREF0010_02965 or HMPREF0010_00767 | -
Branched chain amino acid:H+ symporter (Isoleucine) | H+ [extracellular_0] + L-Isoleucine [extracellular_0] ⇌ H+ [cytosol_0] + L-Isoleucine [cytosol_0] | several | - | HMPREF0010_00387 | -

Subsystem: Transport reactions